Organism: Homo sapiens

Regulation collected from pathway and interaction resources:
- TIMELESS (Protein timeless homolog) activates [this gene product] [HINT, HPRD, IntAct, SPIKE, Wang; PMID 17116885, 33961781, 34694004, 34700328, 37506699, 12875843, 32705708, 17644383]
- ATM (Serine-protein kinase ATM) acts on [this gene product] [SPIKE; PMID 17525332]
- Signalling regulators without a cited paper, each activates [this gene product]: NPR2 [Wang]
- Signalling regulators without a cited paper, each inhibits [this gene product]: YWHAZ [Wang]
- FOXP3 (Forkhead box protein P3) regulates transcription of [this gene product] [HTRIdb; PMID 20554955]
- Binding partners, no direction known: RPA2 [IntAct, Lit-BM-17, Wang; PMID 24910198, 24126761]

Intercellular roles and location: intracellular

Target: TIPIN
Identifier: Q9BVW5
Protein name: TIMELESS-interacting protein